valVW
Escherichia coli K-12 MG1655, RegulonDB 14.5

Location: 1746435-1746592, forward strand
Promoter sequences: the transcription start is the capital letter

Genes in order:
1. valV (b1665): tRNA-Val(GAC)
2. valW (b1666): tRNA-Val(GAC)

Transcription units:
- valV, valW, from promoter valVp (sigma70), start -20 from valV, sequence agcgcagaaaattacgttttgcctcttgccaccttcccactctgccgctaatattcgtccCcgttgtcacctacaacgttg. Strong evidence, PMID 17981836.
